# AP5-Spastizin-spatacsin complex
Organism: Homo sapiens
Complex Portal accession: CPX-20045
Also called: AP5-SPG11-SPG15 complex
Assembly: Heterohexamer

Essential in the formation of lysosomal tubulation and autophagic lysosome reformation. Localized to the late endosome and lysosome membrane, the complex is required for regulaton of free lysosomes and driving membrane remodelling of auto-lysosomal tubules. Mutations in SPG11, ZFYVE26 and AP5Z1 result in autosomal-recessive hereditary spastic paraplegia characterised by the slow, gradual, progressive weakness and spasticity of the lower limbs. Functional impairment of the complex results in lysosome abnormalities, including endolysosomal accumulation of material and enlargement, lack of free lysosomes available for fusion with autophagosomes and autophagosome accumulation.

Properties: The alpha-solenoid domain of ZFYVE26 binds in a parallel manner to SPG11's alpha-solenoid domain, forming a curved structure where the alpha-solenoids coil around each other throughut the core assembly forming tight dimeric contacts. SPG11's WD40 N-terminal domain interacts with AP5 and is thought to play a key role in AP5 activation by stabilizing the AP5Z1 solenoid-solenoid interface and allowing for the open complex formation. Disrupting the SPG11-AP5 interaction results in the enlargement of the endolysosomal compartment.

Gene Ontology: lysosome organization (GO:0007040); late endosome (GO:0005770); lysosome (GO:0005764)

Components:
1. the complex Spastizin-spatacsin complex (CPX-26503), 1 copy
2. the complex AP-5 Adaptor complex (CPX-5181), 1 copy

All protein subunits: AP5B1, AP5M1, AP5S1, AP5Z1, SPG11, ZFYVE26
PDB structures: 8YAH, 8YAB
EMDB maps: EMD-39099, EMD-39094
hu.MAP: huMAP3_14796.1, huMAP3_01297.1
Evidence: physical interaction evidence used in manual assertion (ECO:0000353); intact:EBI-64073793
References: PMID 40175557, PMID 25365221, PMID 23825025